Complex: High-throughput cluster 115
Organism: Saccharomyces cerevisiae S288C
Source: YHTP2008, clusters from affinity purification and mass spectrometry

Subunits:
- NUF2
- SPC24
- SPC25
- TID3

Related known complex: Ndc80 protein complex